MIR17 (Homo sapiens): relations recorded in Comparative Toxicogenomics Database
Pathway Commons computed the links between genes from records about chemicals. Many just mean that two genes share a chemical or a treatment in the cited papers.

MIR17 changes the state of IL1B [PMID 37483096]; IL6 [PMID 37483096]; TNF [PMID 37483096].
MIR17 controls expression of ACTA2 [PMID 34364922]; BCL2 [PMID 37483096]; CDH1 [PMID 34364922]; CDKN1B [PMID 34537908]; FOXL2 [PMID 34537908]; HOTAIR [PMID 34364922]; MMP2 [PMID 34364922]; PCNA [PMID 37483096]; TRPM7 [PMID 37483096].
MIR17 has its expression controlled by FANCA [PMID 37483096].
MIR17 is affected by 17beta-hydroxy-5alpha-androstan-3-one [PMID 25846647]; 2,3,7,8-tetrachlorodibenzodioxine [PMID 30096437]; Arsenic Trioxide [PMID 22072212]; Resveratrol [PMID 20637737]; amphotericin B [PMID 28534445]; arsenic trichloride [PMID 21750348]; arsenite(3-) [PMID 22728250]; biphenyl-4-amine [PMID 24857880]; calcitriol [PMID 21592394]; clopidogrel [PMID 33208005]; dexamethasone [PMID 34537908]; ethanol [PMID 28545106]; formaldehyde [PMID 21147603]; galaxolide [PMID 34687775]; hydrogen peroxide [PMID 26339600, 34655286]; hydroquinone [PMID 28733890]; lipopolysaccharide [PMID 22110677, 35110471, 37483096]; mifepristone [PMID 34537908]; paraquat [PMID 34364922]; sodium arsenite [PMID 28972549, 29207610, 34032870]; solanine [PMID 34655286]; testosterone [PMID 21592394].